Type: protein
Organism: Homo sapiens

Curated causal relations that act on it:
- POU5F1 (POU domain, class 5, transcription factor 1) represses the expression of [this protein] by transcriptional regulation (indirect).
  Evidence (PMID 17068183; Homo sapiens): To enhance our understanding of the molecular basis of this differentiation event in humans, we used a functional genomics approach involving RNA interference-mediated suppression of OCT4 function in a human ESC line and analysis of the resulting transcriptional profiles to identify OCT4-dependent genes in human cells. We detected altered expression of >1,000 genes, including targets regulated directly by OCT4 either positively (NANOG, SOX2, REX1, LEFTB, LEFTA/EBAF DPPA4, THY1, and TDGF1) or negatively (CDX2, EOMES, BMP4, TBX18, Brachyury [T], DKK1, HLX1, GATA6, ID2, and DLX5), as well as targets for the OCT4-associated stem cell regulators SOX2 and NANOG.

Regulated entity: TBXT
Identifier: O15178
Protein name: T-box transcription factor T